Type: protein
Organism: Homo sapiens

Curated causal relations that act on it:
- APOB (Apolipoprotein B-100) up-regulates [this protein] by binding.
  Evidence (PMID 11986215; Homo sapiens): In the case of ldl, binding of apolipoprotein b (apob) to the ldl-r18-20 and proteoglycans17 21 initiates plasma clearance and lipoprotein degradation
- porfimer (chemical) up-regulates the activity of [this protein] by chemical activation.
  Evidence (PMID 1450993; Homo sapiens): Porphyrins are transported in blood mainly by lipoproteins, and the low density lipoprotein (LDL) receptor-mediated pathway is probably one of the important factors involved in the selective accumulation of porphyrins by tumor tissues, as cancer cells generally express much more LDL receptors than normal cells.
- HNF4A (Hepatocyte nuclear factor 4-alpha) increases the expression of [this protein] by transcriptional regulation (indirect).
  Evidence (PMID 21123766; Homo sapiens, enterocyte): Recent studies have demonstrated that PCSK9 mRNA expression was upregulated to a greater extent than that of the LDL receptor in human hepatocytes in primary culture. Our findings also support the role of SREBP-2 as a transcriptional regulator of both the LDL receptor and PCSK9 in human enterocytes.
- SREBF2 (Sterol regulatory element-binding protein 2) increases the expression of [this protein] by transcriptional regulation.
  Evidence (PMID 21123766; Homo sapiens): Recent studies have demonstrated that PCSK9 mRNA expression was upregulated to a greater extent than that of the LDL receptor in human hepatocytes in primary culture. Our findings also support the role of SREBP-2 as a transcriptional regulator of both the LDL receptor and PCSK9 in human enterocytes.
- MYLIP (E3 ubiquitin-protein ligase MYLIP) destabilizes [this protein] by ubiquitination.
  Evidence (PMID 30896554; Homo sapiens): The RING E3 ubiquitin ligase inducible degrader of the LDL receptor (IDOL, also known as MYLIP) promotes ubiquitylation and subsequent lysosomal degradation of the LDL receptor ([this protein]), thus acting to limit uptake of lipoprotein-derived cholesterol into cells.

Regulated entity: LDLR
Identifier: P01130
Protein name: Low-density lipoprotein receptor